Organism: Homo sapiens

Receptors in cell-cell communication lists:
1. LHCGR (Lutropin-choriogonadotropic hormone receptor): listed by CellTalkDB, ConnectomeDB2025, LRdb, NicheNet v2, OmniPath ligrecextra, connectomeDB2020; secreted ligand; stimulation; PMID 24554412, 10446903, 12727981, 1922095, 2254302, 26441830, 34552239
2. SIRPA (Tyrosine-protein phosphatase non-receptor type substrate 1): listed by LRdb, OmniPath ligrecextra

Ligand: CGB3
Protein name: Choriogonadotropin subunit beta 3